Pathway figure: Understanding the Mechanism of Action of Melatonin, Which Induces ROS Production in Cancer Cells
Paper: Understanding the Mechanism of Action of Melatonin, Which Induces ROS Production in Cancer Cells. Javier Florido, et al. Antioxidants (Basel). 2022 Aug;11(8):1621. PMC9404709, F2
Text mining of the figure suggests these Homo sapiens genes: AMT, SIRT3, SIRT1
Text mining of the figure suggests these Mus musculus genes: Amt, Sirt3, Sirt1

Caption: Different mechanisms by which melatonin induces ROS production in cancer cells. Melatonin inhibits the AKT pathway, leading to the activation of GSK-3β, which induces NRF2 degradation. On the other hand, melatonin regulates Sirtuin 3 (SIRT3) through its activation or inhibition, leading to an anti-Warburg effect or SOD inhibition, respectively. Finally, melatonin has been shown to inhibit SIRT1 in cancer cells. All these processes lead to an increase in ROS production and antitumor activity. Melatonin (aMT); glycogen synthase kinase-3β (GSK-3β); superoxide dismutase (SOD); pyruvate dehydrogenase (PDH). Image created using BioRender.com (accessed on 18 July 2022).
